2-O-(alpha-D-glucopyranosyl)-sn-glycerol 3-phosphate (cpd32447) in ModelSEED biochemistry

formula C9H17O11P, charge -2, mass 332.2; SMILES O=P([O-])([O-])OC[C@@H](CO)O[C@H]1O[C@H](CO)[C@@H](O)[C@H](O)[C@H]1O; InChIKey PLJAVYDLNJODGD-NZJLWHDDSA-L

Synonyms: (2R)-2-(alpha-D-glucopyranosyloxy)-3-hydroxypropyl phosphate

MetaCyc CPD-18011; ChEBI 87089

Formed in:
- Glycerol-3-phosphate + ADPglucose <=> ADP + H+ + 2-O-(alpha-D-glucopyranosyl)-sn-glycerol 3-phosphate (rxn41581, EC 2.4.1.213)
Consumed in:
- H2O + 2-O-(alpha-D-glucopyranosyl)-sn-glycerol 3-phosphate => Phosphate + 2-(alpha-D-glucopyranosyl)glycerol (rxn46020, EC 3.1.3.69)